androsta-5,16-dien-3 beta-ol
Homo sapiens, Comparative Toxicogenomics Database, MeSH C000152

Androsta-5,16-dien-3 beta-ol analog results in decreased activity of protein:
- CYP17A1 (PMID 11118046)

Interactions in context:
- androsta-5,16-dien-3 beta-ol analog binds to and results in decreased activity of AR protein (PMID 11118046)
- androsta-5,16-dien-3 beta-ol analog inhibits the reaction [Dihydrotestosterone results in increased activity of AR protein] (PMID 11118046)
- androsta-5,16-dien-3 beta-ol analog inhibits the reaction [Metribolone binds to AR protein] (PMID 11118046)
- CYP17A1 protein affects the chemical synthesis of androsta-5,16-dien-3 beta-ol (PMID 12631293)

Effects on cell and tissue processes:
- androsta-5,16-dien-3 beta-ol analog results in decreased androgen biosynthetic process, in Prostate, Cell Line, Tumor (PMID 11118046)
- [androsta-5,16-dien-3 beta-ol analog results in decreased androgen biosynthetic process] which results in decreased chemical synthesis of Dihydrotestosterone, in Prostate, Cell Line, Tumor (PMID 11118046)
- androsta-5,16-dien-3 beta-ol analog inhibits the reaction [Dihydrotestosterone results in increased positive regulation of cell population proliferation], in Prostate, Cell Line, Tumor (PMID 11118046)
- androsta-5,16-dien-3 beta-ol analog inhibits the reaction [Testosterone results in increased positive regulation of cell population proliferation], in Prostate, Cell Line, Tumor (PMID 11118046)
- androsta-5,16-dien-3 beta-ol analog results in decreased positive regulation of cell population proliferation, in Prostate, Cell Line, Tumor (PMID 11118046)
- androsta-5,16-dien-3 beta-ol analog results in decreased positive regulation of testosterone secretion, in Serum (PMID 11118046)
- androsta-5,16-dien-3 beta-ol analog results in decreased testosterone biosynthetic process, in Serum (PMID 11118046)
